Interleukin-17 receptor
Class: catalytic receptor
Family: IL-17 receptor family
Subunits: Interleukin 17 receptor A|interleukin 17 receptor C

Ligands:
1. Endogenous: IL-17A [IL17A] (agonist; human)
2. Endogenous: IL-17A/IL-17F [IL17A|IL17F] (agonist; human)
3. Endogenous: IL-17F [IL17F] (agonist; human)